Pathway figure: Personalized treatment concepts in extraocular cancer
Paper: Personalized treatment concepts in extraocular cancer. Sitong Ju, et al. Adv Ophthalmol Pract Res. 2024;4(2). PMC10999489, F2
Candidate Homo sapiens genes, from OCR of the figure and alias matching: GLI1, SUFU, GLI2, SMO

Caption: Hedgehog signaling pathwayPTCH1 inhibits SMO in the absence of HH signaling ligand; when ligand is present, it binds to the transmembrane protein PTCH1, and the membrane spanning receptor SMO rescinds the PTCH1-mediated inhibition, leading to activation of the Gli transcription factor and entry into the nucleus to stimulate cell division and tumorigenesis. Several HPIs, such as vismodegib and sonidegib, bind SMO and inhibit reactivation of the HH pathway, available for cancer therapy. PTCH1, Patched-1; SMO, Smoothened; HH, Hedgehog; HPIs, hedgehog pathway inhibitors
